Artenimol Action Pathway (SMP0125855, PW127426)

Organism: Homo sapiens
Category: Metabolite Pathway / Drug Action

Description
Artenimol is an artemisinin derivative and antimalarial agent used in the treatment of uncomplicated Plasmodium falciparum infections. It is used in combination with Piperaquine. Artemisinins, including Artenimol which is a major active metabolite of many artemisinins, are believed to bind to haem within the P. falciparum parasite. The source of this haem varies with the life stage of the parasite. When the parasite is in the early ring stage artemisinins are believed to bind haem produced by the parasite's haem biosynthesis pathway. In later stages artemisinins likely bind to haem released by haemoglobin digestion. Once bound to haem, artemisinins are thought to undergo activation involving ferrous iron via reductive scission which splits the endoperoxide bridge to produce a reactive oxygen. This reactive oxygen is thought to undergo a subsequent intramolecular hydrogen abstraction to produce a reactive carbon radical. The carbon radical is believed to be the source of the drugs potent activity against P. falciparum by alkylating a wide array of protein targets. The nature and magnitude of the effect on specific protein function as a result of this alkylation is unknown. One target which has been the focus of research is the sarco/endoplasmic reticulum Ca2+ ATPase pump of P. falciparum. Artemisinins have been found to irreversably bind to and inhibit this protein at a binding site similar to that of Thapsigargin.

Proteins
Hemoglobin subunit alpha (HBA1, P69905); Hemoglobin subunit beta (HBB, P68871)

Genes in the diagram
ABCC3

Compounds and other labels in the diagram
Adenosine triphosphate; Calcium; Hydrogen; Oxygen; Superoxide

References
PMID 26694030, PMID 9057849, PMID 8053024, PMID 26340163, PMID 7986020, PMID 12931192, PMID 9632675, PMID 11286794, PMID 6380017, PMID 29126136, PMID 7448866, PMID 6244294, PMID 6452630, PMID 1019344, PMID 6254664, PMID 16175509